Reaction: UDPglucose + 5-(D-Galactosyloxy)-L-lysine-procollagen <-> UDP + 1,2-D-Glucosyl-5-D-(galactosyloxy)-L-lysine-procollagen (SABIO-RK)